# GalR/GalS regulon

Organism: Citrobacter koseri ATCC BAA-895
Source: RegPrecise 3
Regulator type: Transcription factor
Regulation mode: repressor (activator)
Size: 17 genes in 7 operons
Method: comparative genomics reconstruction; positions are relative to the first gene's start codon

Regulated operons:
Operon galS
  Site: GCATGTAACCGTTTCCAGCC at -124 (score 4.9)
  galS (CKO_00640): galactose operon repressor galS
Operon galP
  Sites: TAATGAAACCGTTTACCCTC at -282 (score 5.2); TAGTGTAAACGATTACACTA at -101 (score 6.6)
  galP (CKO_04318): galactose transporter
Operon mglB-mglA-mglC
  Site: GGATGTAACCGCTTTCAATA at -287 (score 5.5)
  mglB (CKO_00641): beta-methylgalactoside ABC transporter, periplasmic binding protein
  mglA (CKO_00642): beta-methylgalactoside ABC transporter, ATP-binding protein
  mglC (CKO_00643): beta-methylgalactoside ABC transporter, inner membrane component
Operon ytfQ-ytfR-ytfT-yjfF
  Sites: GAATGAAAGCGATTACAAAG at -148 (score 4.7); ATGTGGAAGCGCTTACTTTT at 0 (score 4.6)
  ytfQ (CKO_03603): periplasmic binding protein/LacI transcriptional regulator
  ytfR (CKO_03602): putative sugar transport protein (ABC superfamily, atp_bind)
  ytfT (CKO_03601): putative sugar transport protein (ABC superfamily, membrane)
  yjfF (CKO_03600): inner membrane ABC transporter permease protein
Operon galR
  Site: AAATGTAAGCGTTTACCCAC at -33 (score 5.1)
  galR (CKO_04211): galactose operon repressor galR
Operon ECA1400-ECA1399-ECA1398
  Sites: TTTTGTAATCGATTACTTTT at -70 (score 5.1); ATTTGTAATCGATTACTTTT at -38 (score 4.9)
  ECA1400 (CKO_02603): putative nucleoside H+ symporter
  ECA1399 (CKO_02602): putative xylose isomerase-like TIM barrel
  ECA1398 (CKO_02601): putative NADH-dependent dehydrogenase
Operon galE-galT-galK-galM
  Site: AAGTGTAAACGATTCCACTA at -54 (score 6.4)
  galE (CKO_02376): UDP-galactose-4-epimerase
  galT (CKO_02377): galactose-1-phosphate uridylyltransferase
  galK (CKO_02378): galactokinase
  galM (CKO_02379): galactose-1-epimerase (mutarotase)

Biological process: Galactose utilization
Effector: Galactose
Regulator family: LacI
Regulator locus tag: CKO_00640, CKO_04211
Regulog: GalR/GalS - Enterobacteriales
